MNXR154672: Secretion of 19-Hydroxyandrost-4-Ene-3, 17-Dione

Reaction: 19-hydroxyandrost-4-ene-3,17-dione [side 1] = 19-hydroxyandrost-4-ene-3,17-dione [side 2]
Mass and charge balanced. Transport between compartments.
Compounds:
- 19-hydroxyandrost-4-ene-3,17-dione (MNXM90384; chebi:27576), C19H26O3, charge 0, SMILES C[C@]12CC[C@H]3[C@@H](CCC4=CC(=O)CC[C@@]43CO)[C@@H]1CCC2=O

The same reaction in each source database:
- BiGG AND19ONEt (Secretion of 19-Hydroxyandrost-4-Ene-3, 17-Dione): 19-Hydroxyandrost-4-Ene-3,17-Dione [extracellular] = 19-Hydroxyandrost-4-Ene-3,17-Dione [cytosol]
- BiGG EX_and19one_e (Exchange of 19-Hydroxyandrost-4-Ene-3, 17-Dione): 19-Hydroxyandrost-4-Ene-3,17-Dione [model boundary] = 19-Hydroxyandrost-4-Ene-3,17-Dione [extracellular]
- VMH AND19ONEt: 19-Hydroxyandrost-4-Ene-3,17-Dione [cytosol] => 19-Hydroxyandrost-4-Ene-3,17-Dione [extracellular]
